DUMP biosynthesis in Herpetosiphon aurantiacus (strain ATCC 23779 / DSM 785 / 114-95)

Class: Pyrimidine metabolism

Sub-pathway: dUMP from dCTP (dUTP route)
Step 1 of 2: dCTP deaminase, gene dcd (Haur_1314), UniProt A9B2B7, EC 3.5.4.13
  dCTP + H2O + H(+) = dUTP + NH4(+) [RHEA:22680]
  Function: Catalyzes the deamination of dCTP to dUTP.
  Evidence for the pathway: by sequence model
